# RbsR - Corynebacteriaceae

Organism: Corynebacteriaceae
Source: RegPrecise 3
Regulator type: Transcription factor
Regulation mode: repressor
Genomes: Corynebacterium efficiens YS-314 (5 genes); Corynebacterium glutamicum ATCC 13032 (10 genes); Corynebacterium diphtheriae NCTC 13129 (2 genes)
Most common sites: AATGTAAACGTTTACATC, GGTGCAAACGATTGCCCT, TATGAAAACGTTTGCATA, AATGCAATCGATTGCATT, AATGTAATCGTTTGCAGC, TACGCAAACGTTTGCAGA

Regulated gene orthologs, most conserved first:
- rbsK (Ribokinase (EC 2.7.1.15)): 3 of 3 genomes (CE1484, cg2554, DIP0655)
- rbsR (Transcriptional repressor of ribose utilization, LacI family): 3 of 3 genomes (CE1349, cg1410, DIP0656)
- uriR (Pyrimidine utilization transcriptional regulator UriR, LacI family): 2 of 3 genomes (CE1485, cg1547)
- uriT (Uridine transporter): 2 of 3 genomes (CE1483, cg1545)
- uriH (Inosine-uridine preferring nucleoside hydrolase (EC 3.2.2.1)): 2 of 3 genomes (CE1482, cg1543)
- rbsA (Ribose ABC transporter, ATP-binding protein): 1 of 3 genomes (cg1411)
- rbsC (Ribose ABC transporter, permease protein): 1 of 3 genomes (cg1412)
- rbsB (Ribose ABC transporter, substrate-binding protein): 1 of 3 genomes (cg1413)
- rbsD (D-ribose pyranase (D-ribose mutarotase) (EC 5.5.1.n1)): 1 of 3 genomes (cg1414)

Biological process: Ribose utilization
Effector: Ribose
Regulator family: LacI
